Reaction: 1-4,7,10,13,16,19-Docosahexaenoyl-sn-glycerol-3-phosphate + CoA = (4Z,7Z,10Z,13Z,16Z,19Z)-docosahexaenoyl-CoA + sn-glycerol 3-phosphate
Not balanced or not checked.

The same reaction in each source database:
- BiGG: Coenzyme A + 1-4,7,10,13,16,19-Docosahexaenoyl-sn-glycerol-3-phosphate = Glycerol 3-phosphate + Cervonyl coenzyme A

Names: Glycerol-3-phosphate: acyl-coa acyltransferase C22:6(4Z,7Z,10Z,13Z,16Z,19Z)

Source identifiers: BiGG G3PAT2264Z7Z10Z13Z16Z19Z_c
MetaNetX MNXR157498
